Relations of Homo sapiens THTPA in HumanCyc, through Pathway Commons
The pairs below are inferred automatically from reactions and complexes. Any citations are for those, not for the pair itself.

THTPA controls consumption of thiamine(1+) triphosphate(4-).
THTPA controls production of thiamine(1+) diphosphate(3-) [PMID 11827967].